Ovalbumin (part 6 of 10)
Mus musculus, Comparative Toxicogenomics Database, MeSH D010047

- Dexamethasone inhibits the reaction [[Ovalbumin co-treated with Particulate Matter] results in increased expression of MMP9 mRNA] (PMID 35335934)
- [Ovalbumin co-treated with lipopolysaccharide, Escherichia coli O111 B4] results in increased expression of and results in increased activity of MMP9 protein (PMID 34998855)
- [Ovalbumin co-treated with Particulate Matter] results in increased expression of MMP9 mRNA (PMID 35335934)
- Curcumin inhibits the reaction [[Ovalbumin co-treated with lipopolysaccharide, Escherichia coli O111 B4] results in increased activity of MPO protein] (PMID 34998855)
- [Dexamethasone co-treated with Curcumin] inhibits the reaction [[Ovalbumin co-treated with lipopolysaccharide, Escherichia coli O111 B4] results in increased activity of MPO protein] (PMID 34998855)
- Dexamethasone inhibits the reaction [[Ovalbumin co-treated with lipopolysaccharide, Escherichia coli O111 B4] results in increased activity of MPO protein] (PMID 34998855)
- hydroxysafflor yellow A inhibits the reaction [Ovalbumin results in increased expression of MPO protein] (PMID 37195255)
- [Ovalbumin co-treated with lipopolysaccharide, Escherichia coli O111 B4] results in increased activity of MPO protein (PMID 34998855)
- PH 163 inhibits the reaction [Ovalbumin results in increased expression of MPO protein] (PMID 12794006)
- syringin inhibits the reaction [Ovalbumin results in increased activity of MPO protein] (PMID 33146439)
- verlukast inhibits the reaction [Ovalbumin results in increased expression of MPO protein] (PMID 12794006)
- zileuton inhibits the reaction [Ovalbumin results in increased expression of MPO protein] (PMID 12794006)
- [Antigens, Bacterial co-treated with Ovalbumin] results in decreased expression of MR1 mRNA (PMID 29067999)
- [Antigens, Bacterial co-treated with Ovalbumin] results in decreased expression of MS4A1 mRNA (PMID 29067999)
- MYD88 gene mutant form affects the reaction [[Antigens, Bacterial co-treated with Ovalbumin] results in decreased expression of MS4A1 mRNA] (PMID 29067999)
- [[Air Pollutants results in increased abundance of Particulate Matter] which co-treated with Ovalbumin] results in increased expression of MS4A4A mRNA (PMID 32846909)
- [[Air Pollutants results in increased abundance of Particulate Matter] which co-treated with Ovalbumin] results in increased expression of MS4A6D mRNA (PMID 32846909)
- [Antigens, Bacterial co-treated with Ovalbumin] results in increased expression of MSR1 mRNA (PMID 29067999)
- MYD88 gene mutant form affects the reaction [[Antigens, Bacterial co-treated with Ovalbumin] results in increased expression of MSR1 mRNA] (PMID 29067999)
- atractylodin inhibits the reaction [Ovalbumin results in increased expression of MUC5AC mRNA] (PMID 34152691)
- bisphenol A promotes the reaction [Ovalbumin results in increased expression of MUC5AC mRNA] (PMID 31788436)
- dioscin inhibits the reaction [[Ovalbumin co-treated with Aluminum Hydroxide] results in increased expression of MUC5AC mRNA] (PMID 35481609)
- Emodin inhibits the reaction [Ovalbumin results in increased expression of MUC5AC mRNA] (PMID 22484343)
- [Ovalbumin co-treated with Aluminum Hydroxide] results in increased expression of MUC5AC mRNA (PMID 35481609)
- [Ovalbumin co-treated with Ozone] results in increased expression of MUC5AC mRNA (PMID 34285515)
- Ozone promotes the reaction [Ovalbumin results in increased expression of MUC5AC protein] (PMID 34285515)
- PH 163 inhibits the reaction [Ovalbumin results in increased expression of MUC5AC mRNA] (PMID 12794006)
- PH 163 inhibits the reaction [Ovalbumin results in increased expression of MUC5AC protein] (PMID 12794006)
- verlukast inhibits the reaction [Ovalbumin results in increased expression of MUC5AC mRNA] (PMID 12794006)
- verlukast inhibits the reaction [Ovalbumin results in increased expression of MUC5AC protein] (PMID 12794006)
- zileuton inhibits the reaction [Ovalbumin results in increased expression of MUC5AC mRNA] (PMID 12794006)
- zileuton inhibits the reaction [Ovalbumin results in increased expression of MUC5AC protein] (PMID 12794006)
- [Antigens, Bacterial co-treated with Ovalbumin] results in increased expression of MX1 mRNA (PMID 29067999)
- MYD88 gene mutant form affects the reaction [[Antigens, Bacterial co-treated with Ovalbumin] results in increased expression of MX1 mRNA] (PMID 29067999)
- [Antigens, Bacterial co-treated with Ovalbumin] results in increased expression of MYD88 mRNA (PMID 29067999)
- Apigenin inhibits the reaction [Ovalbumin results in increased expression of MYD88 protein] (PMID 36350155)
- Dexamethasone inhibits the reaction [Ovalbumin results in increased expression of MYD88 protein] (PMID 36350155)
- MYD88 gene mutant form affects the reaction [[Antigens, Bacterial co-treated with Ovalbumin] results in decreased expression of NOX4 mRNA] (PMID 29067999)
- MYD88 gene mutant form affects the reaction [[Antigens, Bacterial co-treated with Ovalbumin] results in decreased expression of NPC1 mRNA] (PMID 29067999)
- MYD88 gene mutant form affects the reaction [[Antigens, Bacterial co-treated with Ovalbumin] results in decreased expression of PAX5 mRNA] (PMID 29067999)
- MYD88 gene mutant form affects the reaction [[Antigens, Bacterial co-treated with Ovalbumin] results in decreased expression of PRIM1 mRNA] (PMID 29067999)
- MYD88 gene mutant form affects the reaction [[Antigens, Bacterial co-treated with Ovalbumin] results in decreased expression of TGFB3 mRNA] (PMID 29067999)
- MYD88 gene mutant form affects the reaction [[Antigens, Bacterial co-treated with Ovalbumin] results in decreased expression of TNFRSF13B mRNA] (PMID 29067999)
- MYD88 gene mutant form affects the reaction [[Antigens, Bacterial co-treated with Ovalbumin] results in decreased expression of TNFSF10 mRNA] (PMID 29067999)
- MYD88 gene mutant form affects the reaction [[Antigens, Bacterial co-treated with Ovalbumin] results in decreased expression of TNFSF12 mRNA] (PMID 29067999)
- MYD88 gene mutant form affects the reaction [[Antigens, Bacterial co-treated with Ovalbumin] results in decreased expression of TRAF5 mRNA] (PMID 29067999)
- MYD88 gene mutant form affects the reaction [[Antigens, Bacterial co-treated with Ovalbumin] results in decreased expression of XCR1 mRNA] (PMID 29067999)
- MYD88 gene mutant form affects the reaction [[Antigens, Bacterial co-treated with Ovalbumin] results in increased expression of MYD88 mRNA] (PMID 29067999, 29067999)
- MYD88 gene mutant form affects the reaction [[Antigens, Bacterial co-treated with Ovalbumin] results in increased expression of NCF4 mRNA] (PMID 29067999)
- MYD88 gene mutant form affects the reaction [[Antigens, Bacterial co-treated with Ovalbumin] results in increased expression of NFIL3 mRNA] (PMID 29067999)
- MYD88 gene mutant form affects the reaction [[Antigens, Bacterial co-treated with Ovalbumin] results in increased expression of NFKB1 mRNA] (PMID 29067999)
- MYD88 gene mutant form affects the reaction [[Antigens, Bacterial co-treated with Ovalbumin] results in increased expression of NFKB2 mRNA] (PMID 29067999)
- MYD88 gene mutant form affects the reaction [[Antigens, Bacterial co-treated with Ovalbumin] results in increased expression of NFKBIA mRNA] (PMID 29067999)
- MYD88 gene mutant form affects the reaction [[Antigens, Bacterial co-treated with Ovalbumin] results in increased expression of NFKBIZ mRNA] (PMID 29067999)
- MYD88 gene mutant form affects the reaction [[Antigens, Bacterial co-treated with Ovalbumin] results in increased expression of NOD2 mRNA] (PMID 29067999)
- MYD88 gene mutant form affects the reaction [[Antigens, Bacterial co-treated with Ovalbumin] results in increased expression of NOTCH2 mRNA] (PMID 29067999)
- MYD88 gene mutant form affects the reaction [[Antigens, Bacterial co-treated with Ovalbumin] results in increased expression of NT5E mRNA] (PMID 29067999)
- MYD88 gene mutant form affects the reaction [[Antigens, Bacterial co-treated with Ovalbumin] results in increased expression of PIGR mRNA] (PMID 29067999)
- MYD88 gene mutant form affects the reaction [[Antigens, Bacterial co-treated with Ovalbumin] results in increased expression of PLAUR mRNA] (PMID 29067999)
- MYD88 gene mutant form affects the reaction [[Antigens, Bacterial co-treated with Ovalbumin] results in increased expression of POLR1B mRNA] (PMID 29067999)
- MYD88 gene mutant form affects the reaction [[Antigens, Bacterial co-treated with Ovalbumin] results in increased expression of POLR1G mRNA] (PMID 29067999)
- MYD88 gene mutant form affects the reaction [[Antigens, Bacterial co-treated with Ovalbumin] results in increased expression of PPBP mRNA] (PMID 29067999)
- MYD88 gene mutant form affects the reaction [[Antigens, Bacterial co-treated with Ovalbumin] results in increased expression of PTAFR mRNA] (PMID 29067999)
- MYD88 gene mutant form affects the reaction [[Antigens, Bacterial co-treated with Ovalbumin] results in increased expression of PTGER4 mRNA] (PMID 29067999)
- MYD88 gene mutant form affects the reaction [[Antigens, Bacterial co-treated with Ovalbumin] results in increased expression of PTGS2 mRNA] (PMID 29067999)
- MYD88 gene mutant form affects the reaction [[Antigens, Bacterial co-treated with Ovalbumin] results in increased expression of PTPN22 mRNA] (PMID 29067999)
- MYD88 gene mutant form affects the reaction [[Antigens, Bacterial co-treated with Ovalbumin] results in increased expression of PTPN2 mRNA] (PMID 29067999)
- MYD88 gene mutant form affects the reaction [[Antigens, Bacterial co-treated with Ovalbumin] results in increased expression of PTPRC mRNA] (PMID 29067999)
- MYD88 gene mutant form affects the reaction [[Antigens, Bacterial co-treated with Ovalbumin] results in increased expression of RELA mRNA] (PMID 29067999)
- MYD88 gene mutant form affects the reaction [[Antigens, Bacterial co-treated with Ovalbumin] results in increased expression of RELB mRNA] (PMID 29067999)
- MYD88 gene mutant form affects the reaction [[Antigens, Bacterial co-treated with Ovalbumin] results in increased expression of S100A8 mRNA] (PMID 29067999)
- MYD88 gene mutant form affects the reaction [[Antigens, Bacterial co-treated with Ovalbumin] results in increased expression of S100A9 mRNA] (PMID 29067999)
- MYD88 gene mutant form affects the reaction [[Antigens, Bacterial co-treated with Ovalbumin] results in increased expression of SELE mRNA] (PMID 29067999)
- MYD88 gene mutant form affects the reaction [[Antigens, Bacterial co-treated with Ovalbumin] results in increased expression of SELL mRNA] (PMID 29067999)
- MYD88 gene mutant form affects the reaction [[Antigens, Bacterial co-treated with Ovalbumin] results in increased expression of SMAD3 mRNA] (PMID 29067999)
- MYD88 gene mutant form affects the reaction [[Antigens, Bacterial co-treated with Ovalbumin] results in increased expression of SOCS3 mRNA] (PMID 29067999)
- MYD88 gene mutant form affects the reaction [[Antigens, Bacterial co-treated with Ovalbumin] results in increased expression of STAT2 mRNA] (PMID 29067999)
- MYD88 gene mutant form affects the reaction [[Antigens, Bacterial co-treated with Ovalbumin] results in increased expression of STAT3 mRNA] (PMID 29067999)
- MYD88 gene mutant form affects the reaction [[Antigens, Bacterial co-treated with Ovalbumin] results in increased expression of STAT5A mRNA] (PMID 29067999)
- MYD88 gene mutant form affects the reaction [[Antigens, Bacterial co-treated with Ovalbumin] results in increased expression of STING1 mRNA] (PMID 29067999)
- MYD88 gene mutant form affects the reaction [[Antigens, Bacterial co-treated with Ovalbumin] results in increased expression of SYK mRNA] (PMID 29067999)
- MYD88 gene mutant form affects the reaction [[Antigens, Bacterial co-treated with Ovalbumin] results in increased expression of TAGAP mRNA] (PMID 29067999)
- MYD88 gene mutant form affects the reaction [[Antigens, Bacterial co-treated with Ovalbumin] results in increased expression of TBK1 mRNA] (PMID 29067999)
- MYD88 gene mutant form affects the reaction [[Antigens, Bacterial co-treated with Ovalbumin] results in increased expression of TBX21 mRNA] (PMID 29067999)
- MYD88 gene mutant form affects the reaction [[Antigens, Bacterial co-treated with Ovalbumin] results in increased expression of TGFBI mRNA] (PMID 29067999)
- MYD88 gene mutant form affects the reaction [[Antigens, Bacterial co-treated with Ovalbumin] results in increased expression of TGFBR2 mRNA] (PMID 29067999)
- MYD88 gene mutant form affects the reaction [[Antigens, Bacterial co-treated with Ovalbumin] results in increased expression of TIRAP mRNA] (PMID 29067999)
- MYD88 gene mutant form affects the reaction [[Antigens, Bacterial co-treated with Ovalbumin] results in increased expression of TLR2 mRNA] (PMID 29067999)
- MYD88 gene mutant form affects the reaction [[Antigens, Bacterial co-treated with Ovalbumin] results in increased expression of TNFAIP3 mRNA] (PMID 29067999)
- MYD88 gene mutant form affects the reaction [[Antigens, Bacterial co-treated with Ovalbumin] results in increased expression of TNFAIP6 mRNA] (PMID 29067999)
- MYD88 gene mutant form affects the reaction [[Antigens, Bacterial co-treated with Ovalbumin] results in increased expression of TNFRSF11A mRNA] (PMID 29067999)
- MYD88 gene mutant form affects the reaction [[Antigens, Bacterial co-treated with Ovalbumin] results in increased expression of TNFRSF1B mRNA] (PMID 29067999)
- MYD88 gene mutant form affects the reaction [[Antigens, Bacterial co-treated with Ovalbumin] results in increased expression of TNFRSF4 mRNA] (PMID 29067999)
- MYD88 gene mutant form affects the reaction [[Antigens, Bacterial co-treated with Ovalbumin] results in increased expression of TNFRSF9 mRNA] (PMID 29067999)
- MYD88 gene mutant form affects the reaction [[Antigens, Bacterial co-treated with Ovalbumin] results in increased expression of TNFSF14 mRNA] (PMID 29067999)
- MYD88 gene mutant form affects the reaction [[Antigens, Bacterial co-treated with Ovalbumin] results in increased expression of TNFSF15 mRNA] (PMID 29067999)
- MYD88 gene mutant form affects the reaction [[Antigens, Bacterial co-treated with Ovalbumin] results in increased expression of TRAF3 mRNA] (PMID 29067999)
- MYD88 gene mutant form affects the reaction [[Antigens, Bacterial co-treated with Ovalbumin] results in increased expression of TRAF6 mRNA] (PMID 29067999)
- MYD88 gene mutant form affects the reaction [[Antigens, Bacterial co-treated with Ovalbumin] results in increased expression of TREM1 mRNA] (PMID 29067999)
- MYD88 gene mutant form affects the reaction [[Antigens, Bacterial co-treated with Ovalbumin] results in increased expression of TYROBP mRNA] (PMID 29067999)
- MYD88 gene mutant form affects the reaction [[Antigens, Bacterial co-treated with Ovalbumin] results in increased expression of VCAM1 mRNA] (PMID 29067999)
- MYD88 gene mutant form affects the reaction [[Antigens, Bacterial co-treated with Ovalbumin] results in increased expression of XBP1 mRNA] (PMID 29067999)
- [MYD88 gene mutant form affects the susceptibility to [Antigens, Bacterial co-treated with Ovalbumin]] which affects the expression of NOD2 mRNA (PMID 29067999)
- [MYD88 gene mutant form affects the susceptibility to [Antigens, Bacterial co-treated with Ovalbumin]] which affects the expression of PDCD1LG2 mRNA (PMID 29067999)
- [MYD88 gene mutant form affects the susceptibility to [Antigens, Bacterial co-treated with Ovalbumin]] which affects the expression of PDCD1 mRNA (PMID 29067999)
- [MYD88 gene mutant form affects the susceptibility to [Antigens, Bacterial co-treated with Ovalbumin]] which affects the expression of PDGFB mRNA (PMID 29067999)
- [MYD88 gene mutant form affects the susceptibility to [Antigens, Bacterial co-treated with Ovalbumin]] which affects the expression of PECAM1 mRNA (PMID 29067999)
- [MYD88 gene mutant form affects the susceptibility to [Antigens, Bacterial co-treated with Ovalbumin]] which affects the expression of PLAU mRNA (PMID 29067999)
- [MYD88 gene mutant form affects the susceptibility to [Antigens, Bacterial co-treated with Ovalbumin]] which affects the expression of PML mRNA (PMID 29067999)
- [MYD88 gene mutant form affects the susceptibility to [Antigens, Bacterial co-treated with Ovalbumin]] which affects the expression of POU2F2 mRNA (PMID 29067999)
- [MYD88 gene mutant form affects the susceptibility to [Antigens, Bacterial co-treated with Ovalbumin]] which affects the expression of PRDM1 mRNA (PMID 29067999)
- [MYD88 gene mutant form affects the susceptibility to [Antigens, Bacterial co-treated with Ovalbumin]] which affects the expression of PSMB10 mRNA (PMID 29067999)
- [MYD88 gene mutant form affects the susceptibility to [Antigens, Bacterial co-treated with Ovalbumin]] which affects the expression of PSMB9 mRNA (PMID 29067999)
- [MYD88 gene mutant form affects the susceptibility to [Antigens, Bacterial co-treated with Ovalbumin]] which affects the expression of RIGI mRNA (PMID 29067999)
- [MYD88 gene mutant form affects the susceptibility to [Antigens, Bacterial co-treated with Ovalbumin]] which affects the expression of RUNX1 mRNA (PMID 29067999)
- [MYD88 gene mutant form affects the susceptibility to [Antigens, Bacterial co-treated with Ovalbumin]] which affects the expression of SERPING1 mRNA (PMID 29067999)
- [MYD88 gene mutant form affects the susceptibility to [Antigens, Bacterial co-treated with Ovalbumin]] which affects the expression of SKI mRNA (PMID 29067999)
- [MYD88 gene mutant form affects the susceptibility to [Antigens, Bacterial co-treated with Ovalbumin]] which affects the expression of SPN mRNA (PMID 29067999)
- [MYD88 gene mutant form affects the susceptibility to [Antigens, Bacterial co-treated with Ovalbumin]] which affects the expression of STAT1 mRNA (PMID 29067999)
- [MYD88 gene mutant form affects the susceptibility to [Antigens, Bacterial co-treated with Ovalbumin]] which affects the expression of TFRC mRNA (PMID 29067999)
- [MYD88 gene mutant form affects the susceptibility to [Antigens, Bacterial co-treated with Ovalbumin]] which affects the expression of TGFB2 mRNA (PMID 29067999)
- [MYD88 gene mutant form affects the susceptibility to [Antigens, Bacterial co-treated with Ovalbumin]] which affects the expression of TGFBR1 mRNA (PMID 29067999)
- [MYD88 gene mutant form affects the susceptibility to [Antigens, Bacterial co-treated with Ovalbumin]] which affects the expression of TLR1 mRNA (PMID 29067999)
- [MYD88 gene mutant form affects the susceptibility to [Antigens, Bacterial co-treated with Ovalbumin]] which affects the expression of TLR3 mRNA (PMID 29067999)
- [MYD88 gene mutant form affects the susceptibility to [Antigens, Bacterial co-treated with Ovalbumin]] which affects the expression of TLR4 mRNA (PMID 29067999)
- [MYD88 gene mutant form affects the susceptibility to [Antigens, Bacterial co-treated with Ovalbumin]] which affects the expression of TLR5 mRNA (PMID 29067999)
- [MYD88 gene mutant form affects the susceptibility to [Antigens, Bacterial co-treated with Ovalbumin]] which affects the expression of TLR8 mRNA (PMID 29067999)
- [MYD88 gene mutant form affects the susceptibility to [Antigens, Bacterial co-treated with Ovalbumin]] which affects the expression of TLR9 mRNA (PMID 29067999)
- [MYD88 gene mutant form affects the susceptibility to [Antigens, Bacterial co-treated with Ovalbumin]] which affects the expression of TNFRSF13C mRNA (PMID 29067999)
- [MYD88 gene mutant form affects the susceptibility to [Antigens, Bacterial co-treated with Ovalbumin]] which affects the expression of TNFSF13B mRNA (PMID 29067999)
- [MYD88 gene mutant form affects the susceptibility to [Antigens, Bacterial co-treated with Ovalbumin]] which affects the expression of TRAF1 mRNA (PMID 29067999)
- [MYD88 gene mutant form affects the susceptibility to [Antigens, Bacterial co-treated with Ovalbumin]] which affects the expression of TYK2 mRNA (PMID 29067999)
- [MYD88 gene mutant form affects the susceptibility to [Antigens, Bacterial co-treated with Ovalbumin]] which affects the expression of XCL1 mRNA (PMID 29067999)
- [MYD88 gene mutant form affects the susceptibility to [Antigens, Bacterial co-treated with Ovalbumin]] which results in decreased expression of S100A9 mRNA (PMID 29067999)
- [MYD88 gene mutant form affects the susceptibility to [Antigens, Bacterial co-treated with Ovalbumin]] which results in decreased expression of SLAMF1 mRNA (PMID 29067999)
- MYD88 gene mutant form inhibits the reaction [[Antigens, Bacterial co-treated with Ovalbumin] results in increased expression of TNF mRNA] (PMID 29067999)
- MYD88 gene mutant form inhibits the reaction [[Antigens, Bacterial co-treated with Ovalbumin] results in increased expression of TSLP mRNA] (PMID 29067999)
- MYD88 gene mutant form inhibits the reaction [[Ovalbumin co-treated with Dust] results in increased expression of TNF protein] (PMID 26882889)
- [Antigens, Bacterial co-treated with Ovalbumin] results in increased expression of NCF4 mRNA (PMID 29067999)
- Dexamethasone inhibits the reaction [Ovalbumin results in increased expression of NCOA2 mRNA] (PMID 37004399)
- wogonin inhibits the reaction [Ovalbumin results in increased expression of NCOA2 mRNA] (PMID 37004399)
- hydroxysafflor yellow A inhibits the reaction [Ovalbumin results in decreased expression of NFE2L2 protein] (PMID 37195255)
- Melatonin inhibits the reaction [Ozone promotes the reaction [Ovalbumin results in decreased expression of NFE2L2 mRNA]] (PMID 34146326)
- [Ovalbumin co-treated with Acrolein] results in increased expression of NFE2L2 protein (PMID 30608172)
- Ozone promotes the reaction [Ovalbumin results in decreased expression of NFE2L2 mRNA] (PMID 34146326)
- [Antigens, Bacterial co-treated with Ovalbumin] results in increased expression of NFIL3 mRNA (PMID 29067999)
- [[Air Pollutants results in increased abundance of Particulate Matter] which co-treated with Ovalbumin] results in increased expression of NFKB1 mRNA (PMID 32846909)
- [Antigens, Bacterial co-treated with Ovalbumin] results in increased expression of NFKB1 mRNA (PMID 29067999)
- [Antigens, Bacterial co-treated with Ovalbumin] results in increased expression of NFKB2 mRNA (PMID 29067999)
- [Antigens, Bacterial co-treated with Ovalbumin] results in increased expression of NFKBIA mRNA (PMID 29067999)
- Apigenin inhibits the reaction [Ovalbumin results in increased phosphorylation of NFKBIA protein] (PMID 36350155)
- atractylodin inhibits the reaction [Ovalbumin results in increased phosphorylation of NFKBIA protein] (PMID 34152691)
- Dexamethasone inhibits the reaction [Ovalbumin results in increased phosphorylation of NFKBIA protein] (PMID 36350155)
- Emodin inhibits the reaction [Ovalbumin results in increased phosphorylation of and results in increased degradation of NFKBIA protein] (PMID 22484343)
- Ovalbumin results in increased expression of and results in increased phosphorylation of NFKBIA protein (PMID 33146439)
- Ovalbumin results in increased phosphorylation of and results in increased degradation of NFKBIA protein (PMID 22484343)
- syringin inhibits the reaction [Ovalbumin results in increased expression of and results in increased phosphorylation of NFKBIA protein] (PMID 33146439)
- [[Air Pollutants results in increased abundance of Particulate Matter] which co-treated with Ovalbumin] results in increased expression of NFKBID mRNA (PMID 32846909)
- [Antigens, Bacterial co-treated with Ovalbumin] results in increased expression of NFKBIZ mRNA (PMID 29067999)
- 3'-O-(4-benzoyl)benzoyladenosine 5'-triphosphate promotes the reaction [Ovalbumin results in increased expression of NLRP3 protein] (PMID 29545090)
- Adenosine Triphosphate promotes the reaction [Ovalbumin results in increased expression of NLRP3 protein] (PMID 29545090)
- coomassie Brilliant Blue inhibits the reaction [Ovalbumin results in increased expression of NLRP3 protein] (PMID 29545090)
- Curcumin inhibits the reaction [[Ovalbumin co-treated with lipopolysaccharide, Escherichia coli O111 B4] results in increased expression of NLRP3 mRNA] (PMID 34998855)
- [Dexamethasone co-treated with Curcumin] inhibits the reaction [[Ovalbumin co-treated with lipopolysaccharide, Escherichia coli O111 B4] results in increased expression of NLRP3 mRNA] (PMID 34998855)
- [Dexamethasone co-treated with Curcumin] inhibits the reaction [[Ovalbumin co-treated with lipopolysaccharide, Escherichia coli O111 B4] results in increased expression of NLRP3 protein] (PMID 34998855)
- Dexamethasone inhibits the reaction [[Ovalbumin co-treated with lipopolysaccharide, Escherichia coli O111 B4] results in increased expression of NLRP3 mRNA] (PMID 34998855)
- [Ovalbumin co-treated with lipopolysaccharide, Escherichia coli O111 B4] results in increased expression of NLRP3 mRNA (PMID 34998855)
- [Ovalbumin co-treated with lipopolysaccharide, Escherichia coli O111 B4] results in increased expression of NLRP3 protein (PMID 34998855)
- Particulate Matter promotes the reaction [Ovalbumin results in increased expression of NLRP3 protein] (PMID 31836503)
- TLR2 protein affects the reaction [Ovalbumin results in increased expression of NLRP3 protein] (PMID 31836503)
- TLR2 protein affects the reaction [Particulate Matter promotes the reaction [Ovalbumin results in increased expression of NLRP3 protein]] (PMID 31836503)
- [Antigens, Bacterial co-treated with Ovalbumin] results in increased expression of NOD2 mRNA (PMID 29067999)
- NOS2 affects the susceptibility to Ovalbumin (PMID 19027033)
- [Antigens, Bacterial co-treated with Ovalbumin] results in increased expression of NOTCH1 mRNA (PMID 29067999)
- [Antigens, Bacterial co-treated with Ovalbumin] results in increased expression of NOTCH2 mRNA (PMID 29067999)
- [Antigens, Bacterial co-treated with Ovalbumin] results in decreased expression of NOX4 mRNA (PMID 29067999)
- [Antigens, Bacterial co-treated with Ovalbumin] results in decreased expression of NPC1 mRNA (PMID 29067999)
- Melatonin inhibits the reaction [Ozone promotes the reaction [Ovalbumin results in decreased expression of NQO1 mRNA]] (PMID 34146326)
- Ozone promotes the reaction [Ovalbumin results in decreased expression of NQO1 mRNA] (PMID 34146326)
- [Ovalbumin co-treated with Ozone] results in increased expression of NR3C1 mRNA (PMID 34760922)
- Ovalbumin results in increased expression of and results in decreased phosphorylation of NR3C1 protein (PMID 34760922)
- Ozone promotes the reaction [Ovalbumin results in increased expression of and results in decreased phosphorylation of NR3C1 protein] (PMID 34760922)
- [Antigens, Bacterial co-treated with Ovalbumin] results in increased expression of NT5E mRNA (PMID 29067999)
- Gu-Ben-Fang-Xiao decoction inhibits the reaction [[Ovalbumin co-treated with aluminum sulfate] results in increased expression of ORMDL3 mRNA] (PMID 27660012)
- montelukast inhibits the reaction [[Ovalbumin co-treated with aluminum sulfate] results in increased expression of ORMDL3 mRNA] (PMID 27660012)
- [Ovalbumin co-treated with aluminum sulfate] results in increased expression of ORMDL3 mRNA (PMID 27660012)
- [Ovalbumin co-treated with aluminum sulfate] results in increased expression of ORMDL3 protein (PMID 27660012)
- 3'-O-(4-benzoyl)benzoyladenosine 5'-triphosphate promotes the reaction [Ovalbumin results in increased expression of P2RX7 protein] (PMID 29545090)
- Adenosine Triphosphate promotes the reaction [Ovalbumin results in increased expression of P2RX7 protein] (PMID 29545090)
- coomassie Brilliant Blue inhibits the reaction [Ovalbumin results in increased expression of P2RX7 protein] (PMID 29545090)
- [Antigens, Bacterial co-treated with Ovalbumin] results in decreased expression of PAX5 mRNA (PMID 29067999)
- [Antigens, Bacterial co-treated with Ovalbumin] results in increased expression of PIGR mRNA (PMID 29067999)
- Dexamethasone inhibits the reaction [Ovalbumin results in increased expression of PIK3CA protein] (PMID 37004399)
- wogonin inhibits the reaction [Ovalbumin results in increased expression of PIK3CA protein] (PMID 37004399)
- yupingfeng inhibits the reaction [Ovalbumin results in increased expression of PIK3CA protein] (PMID 37004399)
- [Antigens, Bacterial co-treated with Ovalbumin] results in increased expression of PLAUR mRNA (PMID 29067999)
- [Antigens, Bacterial co-treated with Ovalbumin] results in increased expression of POLR1B mRNA (PMID 29067999)
- [Antigens, Bacterial co-treated with Ovalbumin] results in increased expression of POLR1G mRNA (PMID 29067999)
- [asarum oil results in increased abundance of Oils, Volatile] inhibits the reaction [[Ovalbumin co-treated with Particulate Matter] results in increased expression of POSTN mRNA] (PMID 35335934)
- Dexamethasone inhibits the reaction [[Ovalbumin co-treated with Particulate Matter] results in increased expression of POSTN mRNA] (PMID 35335934)
- [Ovalbumin co-treated with Particulate Matter] results in increased expression of POSTN mRNA (PMID 35335934)
- [Antigens, Bacterial co-treated with Ovalbumin] results in increased expression of PPBP mRNA (PMID 29067999)
- [Antigens, Bacterial co-treated with Ovalbumin] results in decreased expression of PRIM1 mRNA (PMID 29067999)
